NF-kappa-B inhibition by TRIM15 sequestering of TRIM8 in the nucleus (Human)
GO-CAM causal activity model. Organism: Homo sapiens.

Steps, upstream to downstream:
1. molecular sequestering activity, enabled by TRIM15 [direct assay: PMID 34871740]
   input: TRIM8 [PMID 34871740]
   occurs in: nucleus [PMID 34871740]
   part of: negative regulation of non-canonical NF-kappaB signal transduction [PMID 34871740]
   directly negatively regulates (-) step 2 (TRIM8 ubiquitin protein ligase activity) [direct assay: PMID 34871740]
2. ubiquitin protein ligase activity, enabled by TRIM8 [direct assay: PMID 27995356]
   input: MAP3K7 [PMID 34871740]
   occurs in: cytoplasm [PMID 23152791]
   part of: canonical NF-kappaB signal transduction (part of protein K63-linked ubiquitination) [PMID 27995356]
   directly positively regulates (+) step 3 (MAP3K7 MAP kinase activity) [direct assay: PMID 27995356]
3. MAP kinase activity, enabled by MAP3K7 [direct assay: PMID 11865055]
   occurs in: cytoplasm [PMID 12242293]
   part of: canonical NF-kappaB signal transduction [PMID 34871740]

Gene products: MAP3K7, TRIM15, TRIM8